Drug: Flumethasone pivalate (USP)
KEGG drug D01464
Also called: Flumetasone pivalate (JAN/BAN); Locorten (TN)

## Properties
* Formula: C27H36F2O6
* Exact mass: 494.2480
* Mol weight: 494.57

## Efficacy
* Anti-inflammaotry, Glucocorticoid receptor agonist

## Targets
* NR3C1 (GR)

## Pathways of the targets
* Neuroactive ligand-receptor interaction (hsa04080)

## Class
* Anti-inflammatory
* DG01955  Corticosteroid
* DG02068  Glucocorticoid

## Classification
* Anatomical Therapeutic Chemical (ATC) classification > D DERMATOLOGICALS > D07 CORTICOSTEROIDS, DERMATOLOGICAL PREPARATIONS > D07A CORTICOSTEROIDS, PLAIN > D07AB Corticosteroids, moderately potent (group II) > D07AB03 Flumetasone
* Anatomical Therapeutic Chemical (ATC) classification > D DERMATOLOGICALS > D07 CORTICOSTEROIDS, DERMATOLOGICAL PREPARATIONS > D07X CORTICOSTEROIDS, OTHER COMBINATIONS > D07XB Corticosteroids, moderately potent, other combinations > D07XB01 Flumetasone
* Drug groups > Anti-inflammatory > DG01955  Corticosteroid > DG02068  Glucocorticoid > DG00412  Flumetasone
* Target-based classification of drugs > Nuclear receptors > Estrogen like receptors > 3-Ketosteroid receptor > NR3C1 (GR)

## Comment
* ATC code: D07AB03 D07XB01
* Chemical structure group: DG00412

## Cross-references
* CAS: 2002-29-1
* PubChem: 7848527
* ChEBI: 31620
* LigandBox: D01464
* J-GLOBAL: J7.845J
